3,4-dihydroxybenzaldehyde + NADP(+) + H2O = 3,4-dihydroxybenzoate + NADPH + 2 H(+)
Rhea reaction RHEA:72539

Participants:
- 3,4-dihydroxybenzaldehyde: CHEBI:50205; formula C7H6O3, charge 0; SMILES O=Cc1ccc(O)c(O)c1
- NADP(+) [NADP(3−)]: CHEBI:58349; formula C21H25N7O17P3, charge -3; SMILES NC(=O)c1ccc[n+]([C@@H]2O[C@H](COP(=O)([O-])OP(=O)([O-])OC[C@H]3O[C@@H](n4cnc5c(N)ncnc54)[C@H](OP(=O)([O-])[O-])[C@@H]3O)[C@@H](O)[C@H]2O)c1
- H2O [water]: CHEBI:15377; formula H2O, charge 0; SMILES O
- 3,4-dihydroxybenzoate: CHEBI:36241; formula C7H5O4, charge -1; SMILES O=C([O-])c1ccc(O)c(O)c1
- NADPH [NADPH(4−)]: CHEBI:57783; formula C21H26N7O17P3, charge -4; SMILES NC(=O)C1=CN([C@@H]2O[C@H](COP(=O)([O-])OP(=O)([O-])OC[C@H]3O[C@@H](n4cnc5c(N)ncnc54)[C@H](OP(=O)([O-])[O-])[C@@H]3O)[C@@H](O)[C@H]2O)C=CC1
- 2 x H(+) [hydron]: CHEBI:15378; formula H, charge 1; SMILES [H+]
Reaction SMILES (left to right): [H]C(=O)C1=CC(O)=C(O)C=C1.NC(=O)C1=CC=C[N+]([C@@H]2O[C@H](COP(=O)([O-])OP(=O)([O-])OC[C@H]3O[C@@H](N4C=NC5=C4N=CN=C5N)[C@H](OP(=O)([O-])[O-])[C@@H]3O)[C@@H](O)[C@H]2O)=C1.[H]O[H]>>O=C([O-])C1=CC(O)=C(O)C=C1.NC(=O)C1=CN([C@@H]2O[C@H](COP(=O)([O-])OP(=O)([O-])OC[C@H]3O[C@@H](N4C=NC5=C4N=CN=C5N)[C@H](OP(=O)([O-])[O-])[C@@H]3O)[C@@H](O)[C@H]2O)C=CC1.[H+].[H+]
Status: approved, chemically balanced.
Gene Ontology function: GO:0033721 aldehyde dehydrogenase (NADP+) activity
Specific form of: an aldehyde + NADP(+) + H2O = a carboxylate + NADPH + 2 H(+) (RHEA:11888)

Enzymes curated in Swiss-Prot (1 proteins, 1 organisms):
- Corynebacterium glutamicum (strain ATCC 13032 / DSM 20300 / JCM 1318 / BCRC 11384 / CCUG 27702 / LMG 3730 / NBRC 12168 / NCIMB 10025 / NRRL B-2784 / 534): vdh, Vanillin dehydrogenase (Q8NMB0; physiological direction left-to-right; experimental; PMID:25622822)

Literature: PMID:25622822
